Genetic networks generated from the differentially expressed genes from adipose tissues
Distinct Adipose Depots from Mice Differentially Respond to a High-Fat, High-Salt Diet. Vanessa C DeClercq, et al. J Nutr. 2016 Jun;146(6):1189-1196. PMC4877629, FIGURE 3

Genetic networks generated from the differentially expressed genes from adipose tissues of mice fed a LF or a HF diet for 12 wk. The Ingenuity Pathway Analysis–generated networks of genes associated with Itgax signaling in subcutaneous (A), mesenteric (B), and epididymal (C) adipose tissue are shown. The solid and dotted lines between genes represent a direct and indirect relation, respectively. The intensity of the node color indicates the expression level of genes, with red representing upregulation and green downregulation in the HF group relative to the LF group (n = 5 mice/group). Asterisks (*) indicate the multiple identifiers in the dataset file map to a single change in the IPA Global Molecular Network. Arhgdib, ρ guanosine diphosphate dissociation inhibitor β Bcl2a1a, B-cell leukemia/lymphoma 2 related protein A1a; Cd180, CD 180; Cd27, CD 27; Def6, DEF6, guanine nucleotide exchange factor; Dock3, dedicator of cyto-kinesis 3; Elmo1, engulfment and cell motility 1; Fanca, fanconi anemia, complementation group A; Fblim1, filamin binding LIM protein 1; Fermt3, fermitin family member 3; Fga, fibrinogen α chain; Gcsam, germinal center-associated, signaling and motility; Gipr, gastric inhibitory polypeptide receptor; H2, histocompatibility-2, MHC; HF, high-fat; Icam1, intercellular adhesion molecule 1; Itg, integrin; Itga4, integrin α4; Itgal, integrin αL; Itgax, integrin αX; Itgb2, integrin β2; Jnk, mitogen-activated protein kinase; Klra17, killer cell lectin-like receptor, subfamily A, member 17; LF, low-fat; Ltf, lactotransferrin; Myh9, myosin, heavy chain 9; Pawr, proapoptotic WT1 regulator; Rac2, RAS-related C3 botulinum substrate 2; Sh2d2a, SH2 domain containing 2A; Sigirr, single immunoglobulin and toll-interleukin 1 receptor domain; Slc5a7, solute carrier family 5 member 7; Swap70, SWA-70protein; Tkt, transketolase; Vasp, vasodilator-stimulated phosphoprotein.

Automatic matches of the figure's words to Homo sapiens gene names (unchecked): LTF, DEF6, ITGAX, ITGA4, FGA, ITGAL, ITGA1, SIGIRR, ITGB2, VASP, CD180, CD27, SWAP70, ARHGDIB, RAC2, GCSAM, ELMO1, SH2D2A, DOCK3, FANCA, PAWR, FBLIM1
